4-(hydroxymethyl)-3-(5-methylhexanoyl)-5H-furan-2-one (cpd32618) in ModelSEED biochemistry

formula C12H18O4, charge 0, mass 226.272; SMILES CC(C)CCCC(=O)C1=C(CO)COC1=O; InChIKey JKXLICRZXVQYHQ-UHFFFAOYSA-N

MetaCyc CPD-19937

Formed in:
- NAD + (4R)-4-(hydroxymethyl)-3-(5-methylhexanoyl)oxolan-2-one => NADH + H+ + 4-(hydroxymethyl)-3-(5-methylhexanoyl)-5H-furan-2-one (rxn42116, EC 1.3.1.M14)
- 3-hydroxy-2-oxopropyl 7-methyl-3-oxooctanoate => H2O + 4-(hydroxymethyl)-3-(5-methylhexanoyl)-5H-furan-2-one (rxn45665)